Regulon: BkdR regulon
Organism: Anoxybacillus flavithermus WK1
Source: RegPrecise 3
Regulator type: Transcription factor
Regulation mode: activator
Size: 8 genes in 2 operons
Method: comparative genomics reconstruction; positions are relative to the first gene's start codon
Biological process: Branched-chain amino acid degradation
Regulator family: Fis
Regulator locus tag: Aflv_0957
Regulog: BkdR - Bacillales

Regulated operons:
- ptb-bcd-buk-lpdV-bkdAA-bkdAB-bkdB. Site: TGCAAAAAGTTGCA at -117 (score 5.2). Genes: ptb (Aflv_0958): Phosphate butyryltransferase (EC 2.3.1.19); bcd (Aflv_0959): Leucine dehydrogenase (EC 1.4.1.9); buk (Aflv_0960): Butyrate kinase (EC 2.7.2.7); lpdV (Aflv_0961): Branched-chain alpha-keto acid dehydrogenase E3 subunit (dihydrolipoamide dehydrogenase); bkdAA (Aflv_0962): Branched-chain alpha-keto acid dehydrogenase E1 subunit (2-oxoisovalerate dehydrogenase alpha subunit); bkdAB (Aflv_0963): Branched-chain alpha-keto acid dehydrogenase E1 subunit (2-oxoisovalerate dehydrogenase beta subunit); bkdB (Aflv_0964): Branched-chain alpha-keto acid dehydrogenase E2 subunit (lipoamide acyltransferase).
- bkdR. Site: TGCAAAAAATTGCA at -23 (score 5.6). Genes: bkdR (Aflv_0957): Transcriptional regulator of isoleucine and valine utilization, Fis family.
